Carvacrol (cpd06731) in ModelSEED biochemistry

formula C10H14O, charge 0, mass 150.0; SMILES Cc1ccc(C(C)C)cc1O; InChIKey RECUKUPTGUEGMW-UHFFFAOYSA-N

Synonyms: 1-Hydroxy-2-methyl-5-isopropylbenzene; 1-Methyl-2-hydroxy-4-isopropylbenzene; 2-Hydroxy-p-cymene; 2-Methyl-5-(1-methylethyl)phenol; 2-Methyl-5-isopropylphenol; 2-methyl-5-(propan-2-yl)phenol; 2-p-Cymenol; 2-p-cymenol

KEGG C09840; MetaCyc CPD-23478; ChEBI 3440

Formed in:
- 2 O2 + gamma-Terpinene + 2 reduced [NADPH--hemoprotein reductase] <=> 3 H2O + 2 H+ + Carvacrol + 2 oxidized [NADPH--hemoprotein reductase] (rxn56307)
- 2 O2 + alpha-Terpinene + 2 reduced [NADPH--hemoprotein reductase] <=> 3 H2O + 2 H+ + Carvacrol + 2 oxidized [NADPH--hemoprotein reductase] (rxn56309)